Drug: Varlitinib (USAN/INN)
KEGG drug D09689

Properties:
- Formula: C22H19ClN6O2S
- Exact mass: 466.0979
- Mol weight: 466.94

Efficacy:
- Antineoplastic, Receptor tyrosine kinase inhibitor

Targets:
- EGFR
- ERBB2 (HER2, CD340)
- ERBB4 (HER4)

Pathways of the targets:
- ErbB signaling pathway (hsa04012)
- Pathways in cancer (hsa05200)

Interactions:
- Drug interaction

Class:
- Antineoplastic
- DG01918  Tyrosine kinase inhibitor
- DG01917  Receptor tyrosine kinase inhibitor

Classification:
- Drug groups > Antineoplastic > DG01918  Tyrosine kinase inhibitor > DG01917  Receptor tyrosine kinase inhibitor > DG01357  Varlitinib
- Target-based classification of drugs > Protein kinases > Receptor tyrosine kinases (RTK) > EGFR family > EGFR
- Target-based classification of drugs > Protein kinases > Receptor tyrosine kinases (RTK) > EGFR family > ERBB2 (HER2, CD340)
- Target-based classification of drugs > Protein kinases > Receptor tyrosine kinases (RTK) > EGFR family > ERBB4 (HER4)

Comment:
- Chemical structure group: DG01357

Cross-references:
- CAS: 845272-21-1
- PubChem: 124490429
- ChEBI: 231356
- LigandBox: D09689
